Ubiquinone biosynthesis in Rickettsia rickettsii (strain Iowa)

Class: Cofactor biosynthesis

Member: Ubiquinone/menaquinone biosynthesis C-methyltransferase UbiE, gene ubiE (RrIowa_1235), UniProt B0BUT9, EC 2.1.1.163, 2.1.1.201
  a 2-demethylmenaquinol + S-adenosyl-L-methionine = a menaquinol + S-adenosyl-L-homocysteine + H(+) [RHEA:42640]
  a 2-methoxy-6-(all-trans-polyprenyl)benzene-1,4-diol + S-adenosyl-L-methionine = a 5-methoxy-2-methyl-3-(all-trans-polyprenyl)benzene-1,4-diol + S-adenosyl-L-homocysteine + H(+) [RHEA:28286]
  Evidence for the pathway: by sequence model
